A KEGG ortholog group

Reactions catalysed:
N-Acetyl-D-glucosamine 6-phosphate <=> N-Acetyl-D-mannosamine 6-phosphate (R02087)
ATP + N-Acetyl-D-mannosamine <=> ADP + N-Acetyl-D-mannosamine 6-phosphate (R02705)

Pathways:
Amino sugar and nucleotide sugar metabolism (map00520)
O-Antigen nucleotide sugar biosynthesis (map00541)
Metabolic pathways (map01100)

Functional classification:
Enzymes > 2. Transferases > 2.7  Transferring phosphorus-containing groups > 2.7.1  Phosphotransferases with an alcohol group as acceptor > 2.7.1.60  N-acylmannosamine kinase
Enzymes > 5. Isomerases > 5.1  Racemases and epimerases > 5.1.3  Acting on carbohydrates and derivatives > 5.1.3.9  N-acylglucosamine-6-phosphate 2-epimerase

The ortholog described above: N-acetylmannosamine-6-phosphate 2-epimerase / N-acetylmannosamine kinase
KEGG ortholog K13967
Symbol: nanEK
EC: 5.1.3.9, 2.7.1.60

Cross-references:
COG: COG3010 COG1940
GO: 0047465 0009384
